MNXR180676: Neurosporene oxidoreductase

Reaction: all-trans-lycopene + oxidized plastoquinone + 2 H2O = all-trans-neurosporene + reduced plastoquinone + O2
Not balanced or not checked.
Compounds:
- all-trans-lycopene (MNXM1364638; chebi:15948), C40H56, charge 0, SMILES CC(C)=CCC/C(C)=C/C=C/C(C)=C/C=C/C(C)=C/C=C/C=C(C)/C=C/C=C(C)/C=C/C=C(\C)CCC=C(C)C
- oxidized plastoquinone (MNXM588579; seedM:cpd30517)
- H2O (WATER; mnx:WATER), H2O, charge 0, SMILES [H]O[H]
- all-trans-neurosporene (MNXM1370532; chebi:16833), C40H58, charge 0, SMILES CC(C)=CCC/C(C)=C/C=C/C(C)=C/C=C/C(C)=C/C=C/C=C(C)/C=C/C=C(\C)CC/C=C(\C)CCC=C(C)C
- reduced plastoquinone (MNXM681088; seedM:cpd30519)
- O2 (MNXM735438; chebi:15379), O2, charge 0, SMILES O=O

The same reaction in each source database:
- ModelSEED rxn34649 (Neurosporene oxidoreductase; R_NOR): O2 + 2 H+ + Neurosporene + reduced plastoquinone = 2 H2O + Lycopene + oxidized plastoquinone
